Protein complexes predicted from mass spectrometry experiments, hu.MAP 3.0, confidence level 1 of 6 (1 is the highest)
Organism: Homo sapiens
Each line gives the genes, then the name.

HSP90AA1, HSP90AB1, EDRF1, UNC45B, TSSK6 -> Complex 01040.1
PAGE1, AMPD2 -> Complex 01041.1
KCNA5, DOLK -> Complex 01042.1
NDRG1, NDRG2 -> Complex 01043.1
TCF24, ODAD1 -> Complex 01044.1
CHD1, RPS24, RRP12, WDR74, RRBP1 -> Complex 01045.1
FANK1, GABARAPL1, ATG4B -> Complex 01046.1
MAP7, PROSER1, MAP7D3, RBM14 -> Complex 01047.1
ORC4, SCCPDH, DNAJC25 -> Complex 01048.1
GALK2, PABPC3 -> Complex 01049.1
AZU1, CCDC82 -> Complex 01050.1
PRMT3, PDCD2L -> Complex 01051.1
TJP1, ZNF598 -> Complex 01052.1
UBL4B, ANKZF1 -> Complex 01053.1
PHF14, H2BC13 -> Complex 01054.1
PIK3C2B, KLHL2, WNK3, TRIM8 -> Complex 01055.1
ZFX, CENPC, CENPU, CENPL, CENPN -> Complex 01056.1
MAP1LC3B2, ATG3 -> Complex 01057.1
BORCS6, CEP250, CLIP2, ODF2L -> Complex 01058.1
ADGRL2, RADIL, ADGRL3, FLRT3, FLRT1 -> Complex 01059.1
LPP, PLEKHG2 -> Complex 01060.1
SDHA, SDHAF4, SDHAF2, MOCS1 -> Complex 01061.1
PTPRD, TGFBR2, PLEKHH3 -> Complex 01062.1
RAB3GAP1, RAB3GAP2 -> Complex 01063.1
AURKA, CEP192, LBHD1 -> Complex 01064.1
F5, OLR1 -> Complex 01065.1
OTUD6B, LIMCH1 -> Complex 01066.1
DRG2, RWDD1 -> Complex 01067.1
ATF1, ARHGAP22 -> Complex 01068.1
ERCC1, SLX4, ERCC4 -> Complex 01069.1
EFNA2, MGAT2 -> Complex 01070.1
MAST3, PSG3 -> Complex 01071.1
INSL4, TESC -> Complex 01072.1
TENT2, TENT5B, BCCIP -> Complex 01073.1
IKBKB, CHUK, IKBKG -> Complex 01074.1
CORO1A, TJAP1, CORO1B -> Complex 01075.1
ZNF267, ZNF418 -> Complex 01076.1
SLC22A9, LMF2, PAQR5 -> Complex 01077.1
MAP3K7, TAB1, TAB3, TAB2 -> Complex 01078.1
FGFBP1, TRIM56 -> Complex 01079.1
